EC 2.7.7.2: FAD synthetase (BRENDA) (part 3 of 3)
Reaction: ATP + FMN = diphosphate + FAD

Liu, S.; Diao, N.; Wang, Z.; Lu, W.; Tang, Y.J.; Chen, T. Modular engineering of the flavin pathway in Escherichia coli for improved flavin mononucleotide and flavin adenine dinucleotide production (2019), J. Agric. Food Chem., 67, 6532-6540 .
Organisms: Escherichia coli
Protein: ribF (P0AG40) (bifunctional riboflavin kinase/FMN adenylyltransferase, cf. EC 2.7.1.26)
Application: synthesis (modular engineering of Escherichia coli to improve flavin production and the conversion ratio of riboflavin RF to FMN/FAD. The RF operon and the bifunctional RF kinase/FAD synthetase are divided into two separate modules and expressed at different levels to produce different RF:ribF. The best strain respectively produces 324.1 and 171.6 mg/l of FAD and FMN in shake flask fermentation. Error-prone of the RibF gene further increase production up to 586.1 mg/l in shake flask cultivation)
Names used: ribF

Leone, P.; Galluccio, M.; Barbiroli, A.; Eberini, I.; Tolomeo, M.; Vrenna, F.; Gianazza, E.; Iametti, S.; Bonomi, F.; Indiveri, C.; Barile, M. Bacterial production, characterization and protein modeling of a novel monofuctional isoform of FAD synthase in humans An emergency protein? (2018), Molecules, 23, 116 .
Organisms: Homo sapiens
Protein: FLAD1 (Q8NFF5)
Substrates and products: ATP + FMN <=> diphosphate + FAD; diphosphate + FAD <=> ATP + FMN
Cofactors: FAD (ration of FAD/monomer is 0.6)
Metals and ions: Mg2+ (required, 50% of maximum activity at 0.15 mM)
Inhibitors (-): Hg2+
KM: 0.00013 mM for FMN (pH 7.5, 37°C); 0.00691 mM for ATP (pH 7.5, 37°C); 0.042 mM for diphosphate (pH 7.5, 37°C)
kcat: 0.00013 s-1 for FMN (pH 7.5, 37°C); 0.00691 s-1 for ATP (pH 7.5, 37°C)
Subunits: monomer (1 * 38266, calculated from sequence, 1 * 36000, SDS-PAGE)
Molecular weight: 36500 Da (gel filtration)
Thermal stability: 51.6 °C (Tm value)
Crystal structure: homology modeling of structure
Cloning: expression in Escherichia coli
Names used: FADS-6; FLAD1

Serrano, A.; Sebastian, M.; Arilla-Luna, S.; Baquedano, S.; Herguedas, B.; Velazquez-Campoy, A.; Martinez-Julvez, M.; Medina, M. The trimer interface in the quaternary structure of the bifunctional prokaryotic FAD synthetase from Corynebacterium ammoniagenes (2017), Sci. Rep., 7, 404 .
Organisms: Corynebacterium ammoniagenes
Protein: ribF (Q59263) (bifunctional riboflavin kinase/FMN adenylyltransferase, cf. EC 2.7.1.26)
Substrates and products: ATP + FMN -> diphosphate + FAD
KM: 0.00042 mM for FMN (mutant E301A, pH 7, 25°C); 0.0007 mM for FMN (mutant E203A, pH 7, 25°C); 0.00085 mM for FMN (mutant E301K, pH 7, 25°C); 0.00095 mM for FMN (mutant D298E, pH 7, 25°C); 0.0012 mM for FMN (mutant D298A, pH 7, 25°C); 0.0014 mM for FMN (mutant V300A, pH 7, 25°C); 0.0017 mM for FMN (mutant F206W, pH 7, 25°C); 0.0028 mM for FMN (mutant EL04A, pH 7, 25°C); 0.0029 mM for FMN (mutant F206A, pH 7, 25°C); 0.0029 mM for FMN (mutant K202A, pH 7, 25°C); 0.0054 mM for FMN (mutant F206K, pH 7, 25°C); 0.0083 mM for FMN (mutant V300K, pH 7, 25°C); 0.0095 mM for ATP (mutant V300K, pH 7, 25°C); 0.0101 mM for FMN (wild-type, pH 7, 25°C); 0.0104 mM for ATP (mutant D298E, pH 7, 25°C); 0.0108 mM for ATP (mutant E203A, pH 7, 25°C); 0.0115 mM for ATP (mutant L304K, pH 7, 25°C); 0.0121 mM for ATP (mutant K202A, pH 7, 25°C); 0.0152 mM for FMN (mutant L304K, pH 7, 25°C); 0.0153 mM for ATP (mutant E301K, pH 7, 25°C); 0.0197 mM for ATP (mutant E301A, pH 7, 25°C); 0.0207 mM for ATP (mutant D298A, pH 7, 25°C); 0.0224 mM for ATP (wild-type, pH 7, 25°C); 0.0252 mM for ATP (mutant F206W, pH 7, 25°C); 0.0347 mM for ATP (mutant EL04A, pH 7, 25°C); 0.038 mM for ATP (mutant F206A, pH 7, 25°C); 0.0388 mM for ATP (mutant F206K, pH 7, 25°C); 0.0462 mM for ATP (mutant V300A, pH 7, 25°C)
kcat: 0.038 s-1 for FMN (mutant K202A, pH 7, 25°C); 0.042 s-1 for FMN (mutant EL04A, pH 7, 25°C); 0.053 s-1 for FMN (mutant E203A, pH 7, 25°C); 0.055 s-1 for FMN (mutant D298E, pH 7, 25°C); 0.07 s-1 for FMN (mutant F206A, pH 7, 25°C); 0.077 s-1 for FMN (mutant F206W, pH 7, 25°C); 0.077 s-1 for FMN (mutant V300K, pH 7, 25°C); 0.082 s-1 for FMN (mutant V300A, pH 7, 25°C); 0.087 s-1 for FMN (mutant L304K, pH 7, 25°C); 0.091 s-1 for FMN (wild-type, pH 7, 25°C); 0.101 s-1 for FMN (mutant D298A, pH 7, 25°C); 0.103 s-1 for FMN (mutant F206K, pH 7, 25°C); 0.105 s-1 for FMN (mutant E301K, pH 7, 25°C); 0.115 s-1 for FMN (mutant E301A, pH 7, 25°C)
kcat/KM: 1.17 mM-1 s-1 for ATP (mutant EL04A, pH 7, 25°C); 1.83 mM-1 s-1 for ATP (mutant V300A, pH 7, 25°C); 1.833 mM-1 s-1 for ATP (mutant F206A, pH 7, 25°C); 2.67 mM-1 s-1 for ATP (mutant F206K, pH 7, 25°C); 3.17 mM-1 s-1 for ATP (mutant K202A, pH 7, 25°C); 3.67 mM-1 s-1 for ATP (mutant F206W, pH 7, 25°C); 4.17 mM-1 s-1 for ATP (wild-type, pH 7, 25°C); 5 mM-1 s-1 for ATP (mutant D298A, pH 7, 25°C); 5 mM-1 s-1 for ATP (mutant E203A, pH 7, 25°C); 5.17 mM-1 s-1 for ATP (mutant D298E, pH 7, 25°C); 5.83 mM-1 s-1 for ATP (mutant E301A, pH 7, 25°C); 6.83 mM-1 s-1 for ATP (mutant E301K, pH 7, 25°C); 7.5 mM-1 s-1 for ATP (mutant L304K, pH 7, 25°C); 8 mM-1 s-1 for ATP (mutant V300K, pH 7, 25°C); 9 mM-1 s-1 for FMN (wild-type, pH 7, 25°C); 9.17 mM-1 s-1 for FMN (mutant V300K, pH 7, 25°C); 13.33 mM-1 s-1 for FMN (mutant K202A, pH 7, 25°C); 15.17 mM-1 s-1 for FMN (mutant EL04A, pH 7, 25°C); 19.17 mM-1 s-1 for FMN (mutant F206K, pH 7, 25°C); 24.17 mM-1 s-1 for FMN (mutant F206A, pH 7, 25°C); 55 mM-1 s-1 for FMN (mutant F206W, pH 7, 25°C); 56.67 mM-1 s-1 for FMN (mutant L304K, pH 7, 25°C); 57.83 mM-1 s-1 for FMN (mutant D298E, pH 7, 25°C); 58.33 mM-1 s-1 for FMN (mutant V300A, pH 7, 25°C); 75 mM-1 s-1 for FMN (mutant E203A, pH 7, 25°C); 85 mM-1 s-1 for FMN (mutant D298A, pH 7, 25°C); 123.33 mM-1 s-1 for FMN (mutant E301K, pH 7, 25°C); 273.33 mM-1 s-1 for FMN (mutant E301A, pH 7, 25°C)
Variants: D298A (mutation at the macromolecular interface between two protomers within the trimer); D298E (mutation at the macromolecular interface between two protomers within the trimer); E203A (mutation at the macromolecular interface between two protomers within the trimer); E301A (mutation at the macromolecular interface between two protomers within the trimer); E301K (mutation at the macromolecular interface between two protomers within the trimer); F206A (mutation at the macromolecular interface between two protomers within the trimer); F206K (mutation at the macromolecular interface between two protomers within the trimer); F206W (mutation at the macromolecular interface between two protomers within the trimer); K202A (mutation at the macromolecular interface between two protomers within the trimer); L304K (mutation at the macromolecular interface between two protomers within the trimer); V300A (mutation at the macromolecular interface between two protomers within the trimer); V300K (mutation at the macromolecular interface between two protomers within the trimer)
Crystal structure: crystal structure predicts a dimer of trimers organization
Names used: ribF

Sebastian, M.; Lira-Navarrete, E.; Serrano, A.; Marcuello, C.; Velazquez-Campoy, A.; Lostao, A.; Hurtado-Guerrero, R.; Medina, M.; Martinez-Julvez, M. The FAD synthetase from the human pathogen Streptococcus pneumoniae a bifunctional enzyme exhibiting activity-dependent redox requirements (2017), Sci. Rep., 7, 7609 .
Organisms: Streptococcus pneumoniae
Substrates and products: ATP + FMN -> diphosphate + FAD; FADS catalyzes the activities of riboflavin kinase (RFK, EC 2.7.1.26), TP:FMN:adenylyltransferase (FMNAT), and FAD diphosphorylase (FADpp). The FMNAT and FADSpp activities require flavin substrates in the reduced state and binding of adenine nucleotide ligands is required for the binding of flavinic substrates/products. FADS does not bind oxidized flavins by itself
Metals and ions: Mg2+ (maximum activity at 0.8-1.2 mM)
Activators (+): Dithionite (presence of sodium dithionite is required for the transformation of FMN into FAD); dithiothreitol (FMNAT activity is very poor in the presence of milder reducing agents such as DTT)
KM: 0.0098 mM for FMN (pH 7.0, 25°C); 0.0316 mM for ATP (pH 7.0, 25°C)
kcat: 0.38 s-1 for ATP (pH 7.0, 25°C); 0.58 s-1 for FMN (pH 7.0, 25°C)
kcat/KM: 11.7 mM-1 s-1 for ATP (pH 7.0, 25°C); 60 mM-1 s-1 for FMN (pH 7.0, 25°C)
Subunits: x * 34800, calculated from sequence
Cloning: expression in Escherichia coli
Names used: SPAP_1083